Organism: Nocardia farcinica (strain IFM 10152)

Sub-pathway: sulfite from sulfate
Step 1 of 3: Sulfate adenylyltransferase subunit 2, gene cysD (NFA_33930), UniProt Q5YUA1, EC 2.7.7.4
  sulfate + ATP + H(+) = adenosine 5'-phosphosulfate + diphosphate [RHEA:18133]
  Evidence for the pathway: by sequence model

Pathway: hydrogen sulfide biosynthesis (sulfur metabolism) in Nocardia farcinica (strain IFM 10152).
